cucurbitacin I
Homo sapiens, Comparative Toxicogenomics Database, MeSH C038106

Cucurbitacin I results in increased cleavage of protein:
- CASP3, CASP7, CASP8, CASP9, PARP1 (PMID 24858077)

Cucurbitacin I results in decreased expression of protein:
- CCNA2, CCNB1, CDC25C, CDK1 (PMID 24858077)

Interactions in context:
- cucurbitacin I inhibits the reaction [ABCB1 protein results in increased uptake of Digoxin] (PMID 16904803)
- cucurbitacin I inhibits the reaction [glycine-extended gastrin 17 results in increased phosphorylation of and results in increased activity of JAK2 protein] (PMID 19153190)
- cucurbitacin I inhibits the reaction [glycine-extended gastrin 17 results in increased phosphorylation of and results in increased activity of STAT3 protein] (PMID 19153190)
- cucurbitacin I inhibits the reaction [Arsenic results in increased expression of VEGFA protein] (PMID 25559853)

Effects on cell and tissue processes:
- cucurbitacin I inhibits the reaction [glycine-extended gastrin 17 results in decreased apoptotic process], in Esophagus, Cell Line, Tumor (PMID 19153190)
- cucurbitacin I results in decreased cell population proliferation, in Colon, Cell Line, Tumor (PMID 24858077)
- cucurbitacin I affects cellular component organization, in Bone and Bones, Cell Line, Tumor (PMID 35483669)
- cucurbitacin I results in increased negative regulation of cell population proliferation, in Bone and Bones, Cell Line, Tumor (PMID 35483669)
- cucurbitacin I results in increased negative regulation of mitotic cell cycle, in Colon, Cell Line, Tumor (PMID 24858077)
- cucurbitacin I affects positive regulation of apoptotic process, in Bone and Bones, Fibroblasts, Cell Line, Tumor (PMID 23194827)
- cucurbitacin I affects regulation of DNA-templated transcription, in Bone and Bones, Cell Line, Tumor (PMID 35483669)
